Proposed model by which A2B1 integrin mediates doxorubicin resistance in T-ALL cells
α2β1 Integrin Promotes Chemoresistance against Doxorubicin in Cancer Cells through Extracellular Signal-regulated Kinase (ERK). Dalila Naci, et al. J Biol Chem. 2012 May 18;287(21):17065-17076. PMC3366820, F6

Proposed model by which α2β1 integrin mediates doxorubicin resistance in T-ALL cells. Doxorubicin (Dox) activates JNK, which induces the downmodulation of Mcl-1 levels, thus allowing activation of the mitochondrial death pathway. Ligation of α2β1 integrin with ColI activates the MAPK/ERK survival pathway, which inhibits the ability of doxorubicin to activate JNK and subsequently to downregulate the levels of prosurvival Mcl-1. Maintenance of Mcl-1 levels leads to the protection of mitochondria and to the inhibition of cytochrome c release and caspase activation, and subsequently to the decrease in doxorubicin-induced apoptosis.

Text mining of the figure suggests these Homo sapiens genes: CASP12, GPR162, CASP10, MAPK14, MAPK3, CASP2, MAPK8, MAPK1, CASP9, CASP1, MAPK13, CASP14, CASP8, MCL1, MAPK12, CASP3, CASP6, CASP7, MAPK10, CASP5, CASP4, MAPK9, MAPK11
